ERN1 (endoplasmic reticulum to nucleus signaling 1)
Signalling relations curated in SPIKE. Organism: Homo sapiens.

Member of: IRE1-TRAF2 (complex)
Upstream: HSPA5 inhibits (-) ERN1 by physical interaction [Gorman 2008, PMID 18624755]
Downstream: ERN1 activates (+) XBP1 by indirect. IRE1 activation leads to endoribonucleolytic excision of an intron within X-box binding protein 1 (XBP1) messenger RNA. Uncleaved XBP1 inhibits gene transcription of a set of genes, whereas on its IRE1-mediated processing XBP1 acts as an activator of transcription of the same genes. [Malhi 2008, PMID 18471544]
Downstream: ERN1 activates (+) MAPK8 [Malhi 2008, PMID 18471544]
Interacts with: SYVN1 (IP) [PMID 18369366]; UBC (IP) [PMID 18369366]; HSPA5 [PMID 12637535]; TRAF2 (IP) [PMID 16713569]